# (2R)-4-hydroxy-3-oxo-3,4-dihydro-2H-1,4-benzoxazin-2-yl beta-D-glucopyranoside beta-D-glucosidase
KEGG reaction R12209

Equation:
DIBOA-glucoside + H2O <=> DIBOA + D-Glucose

Compounds:
* H2O (C00001, H2O)
* D-Glucose (C00031, C6H12O6)
* DIBOA (C15770, C8H7NO4)
* DIBOA-glucoside (C15772, C14H17NO9)

Substrate-product pairs:
* DIBOA / DIBOA-glucoside (RC00049)

Enzymes:
* 4-hydroxy-7-methoxy-3-oxo-3,4-dihydro-2H-1,4-benzoxazin-2-yl glucoside beta-D-glucosidase (EC 3.2.1.182)
